Organism: Helicobacter pylori (strain Shi470)

Member: 2-dehydro-3-deoxyphosphooctonate aldolase, gene kdsA (HPSH_00015), UniProt B2UW07, EC 2.5.1.55
  D-arabinose 5-phosphate + phosphoenolpyruvate + H2O = 3-deoxy-alpha-D-manno-2-octulosonate-8-phosphate + phosphate [RHEA:14053]
  Location: Cytoplasm
  Evidence for the pathway: by sequence model
Member: 3-deoxy-manno-octulosonate cytidylyltransferase, gene kdsB (HPSH_01195), UniProt B2US61, EC 2.7.7.38
  3-deoxy-alpha-D-manno-oct-2-ulosonate + CTP = CMP-3-deoxy-beta-D-manno-octulosonate + diphosphate [RHEA:23448]
  Location: Cytoplasm
  Function: Activates KDO (a required 8-carbon sugar) for incorporation into bacterial lipopolysaccharide in Gram-negative bacteria.
  Evidence for the pathway: by sequence model

Pathway: lipopolysaccharide biosynthesis (bacterial outer membrane biogenesis) in Helicobacter pylori (strain Shi470).
